MNXR204306: reaction in the MetaNetX namespace

Reaction: PMF (MNXM01) [side 1] + ursodeoxycholate (MNXM728837) [side 1] = PMF (MNXM01) [side 2] + ursodeoxycholate (MNXM728837) [side 2]
Mass and charge balanced. Transport between compartments.
Compounds:
- PMF (MNXM01; mnx:PMF), H, charge 1, SMILES [H+]
- ursodeoxycholate (MNXM728837; chebi:78604), C24H39O4, charge -1, SMILES C[C@H](CCC(=O)[O-])[C@H]1CC[C@H]2[C@@H]3[C@@H](O)C[C@@H]4C[C@H](O)CC[C@]4(C)[C@H]3CC[C@]12C

The same reaction in each source database:
- VMH BIACt3: h [extracellular] + Ursodiol [extracellular] => h [cytosol] + Ursodiol [cytosol]
